Calnexin/calreticulin cycle

Organism: Homo sapiens
Source: Reactome R-HSA-901042

The unfolded protein is recognized by a chaperon protein (calnexin or calreticulin) and the folding process starts. The binding of these protein requires a mono-glucosylated glycan (Caramelo JJ and Parodi AJ, 2008) and lectin-based interaction with client proteins is the predominant contributor to chaperone activity of calreticulin (inferred from the mouse homolog in Lum et al. 2016).
References, PMID: 18303019, 27413183

Part of: N-glycan trimming in the ER and Calnexin/Calreticulin cycle
Child pathways:
- ER Quality Control Compartment (ERQC)

Steps in order:

Step 1. Binding of calnexin/calreticulin to the unfolded protein
Inputs: CALR,CANX + unfolded protein:(Glc)1 (GlcNAc)2 (Man)9 (Asn)1
Outputs: unfolded protein:(Glc)1 (GlcNAc)2 (Man)9 (Asn)1:chaperone
Takes place in: endoplasmic reticulum lumen
Calnexin (membrane protein) and calreticulin (soluble in ER) are two lectins (proteins that can bind a glycan) which recognize the mono-glucosylated form of the N-glycan and mediate the folding of the glycoproteins to which they are attached to (Ou WJ et al, 1993; Nauseef Wm et al, 1995). Calmegin is another chaperone with the same role expressed only in testis (van Lith M et al, 2007). These lectins act as chaperons, providing a protected environment where the unfolded glycoprotein can fold without forming interactions with other proteins or components in the ER. The unfolded protein can loop between these two steps multiple time, therefore this process is called the 'calnexin/calreticulin cycle'. If the protein achieves correct folding, it is modified by Mannosidase I and then moved to the cis-Golgi where the glycan is further processed.
Where:
  CALR,CANX = any of CANX, CALR
  unfolded protein:(Glc)1 (GlcNAc)2 (Man)9 (Asn)1 = complex of unfolded protein, (Glc)1 (GlcNAc)2 (Man)9
  (Glc)1 (GlcNAc)2 (Man)9 = N-{alpha-Glc-(1->3)-alpha-Man-(1->2)-alpha-Man-(1->2)-alpha-Man-(1->3)-[alpha-Man-(1->2)-alpha-Man-(1->3)-[alpha-Man-(1->2)-alpha-Man-(1->6)]-alpha-Man-(1->6)]-beta-Man-(1->4)-beta-GlcNAc-(1->4)-beta-GlcNAc}-L-Asn residue
  unfolded protein:(Glc)1 (GlcNAc)2 (Man)9 (Asn)1:chaperone = complex of CALR,CANX, unfolded protein:(Glc)1 (GlcNAc)2 (Man)9 (Asn)1
References, PMID: 8102790, 7876246, 17507649
Follows, from another pathway: Removal of the second glucose by glucosidase II (in N-glycan trimming in the ER and Calnexin/Calreticulin cycle); Glycoproteins with lesser folding defects get transported back to the ER and the CNX/CRT complex (in ER Quality Control Compartment (ERQC))
Followed by: step 2

Step 2. Binding of ERp57
Inputs: PDIA3 + unfolded protein:(Glc)1 (GlcNAc)2 (Man)9 (Asn)1:chaperone
Outputs: unfolded protein:(Glc)1 (GlcNAc)2 (Man)9 (Asn)1:chaperone:ERp57
Takes place in: endoplasmic reticulum lumen
ERp57/ERp27 is a thiol-oxidoreductase that interacts with calnexin and mediates the formation of disulfide bonds in the unfolded glycoprotein (Alanen HI et al, 2006).
Where:
  unfolded protein:(Glc)1 (GlcNAc)2 (Man)9 (Asn)1:chaperone:ERp57 = complex of PDIA3, unfolded protein:(Glc)1 (GlcNAc)2 (Man)9 (Asn)1:chaperone
References, PMID: 16940051
Followed by: step 3

Step 3. Removal of the third glucose by glucosidase II and release from the chaperone
Inputs: unfolded protein:glycan:chaperone:ERp57
Outputs: PDIA3 + Glc + CALR:CANX + unfolded protein:glycan (no glucose)
Takes place in: endoplasmic reticulum lumen
Catalyst: glucosidase II, glucan 1,3-alpha-glucosidase activity (EC 3.2.1.84)
While the protein is bound to the chaperone complex, the glycan is still accessible to glucosidase II, which eventually removes the last remaining glucose residue. This also results in breaking the interaction between the chaperone and the glycoprotein, independently of whether the latter has achieved proper folding (Pelletier MF et al, 2000). This has been interpreted as a 'timing mechanism', in which a protein has only a limited period of time to achieve correct folding when bound to the chaperone, to avoid the scenario where proteins that take too long to fold would block the availability of CNX or CRT. Proteins with folding defects get transported to the Endoplasmic Reticulum Quality Control Compartment, while proteins with correct folding are transported to the cis-Golgi where the glycan is further modified.
Where:
  unfolded protein:glycan:chaperone:ERp57 = complex of PDIA3, CALR,CANX, unfolded protein:glycan
  unfolded protein:glycan = complex of unfolded protein, Glycans bound to unfolded protein
  Glycans bound to unfolded protein = any of (Glc)1 (GlcNAc)2 (Man)7bc, (Glc)1 (GlcNAc)2 (Man)8c, (Glc)1 (GlcNAc)2 (Man)8b, (Glc)1 (GlcNAc)2 (Man)9
  (Glc)1 (GlcNAc)2 (Man)8b = alpha-D-Glc-(1->3)-alpha-D-Man-(1->2)-alpha-D-Man-(1->2)-alpha-D-Man-(1->3)-[alpha-D-Man-(1->3)-[alpha-D-Man-(1->2)-alpha-D-Man-(1->6)]-alpha-D-Man-(1->6)]-beta-D-Man-(1->4)-beta-D-GlcNAc-(1->4)-D-GlcNAc
  Glc = D-glucopyranose
  CALR:CANX = complex of CANX, CALR
  unfolded protein:glycan (no glucose) = complex of unfolded protein, Glycans (no glucose) bound to unfolded protein
  Glycans (no glucose) bound to unfolded protein = any of (GlcNAc)2 (Man)7bc, (GlcNAc)2 (Man)8b, (GlcNAc)2 (Man)8c, (GlcNAc)2 (Man)9
  (GlcNAc)2 (Man)8b = alpha-D-Man-(1->2)-alpha-D-Man-(1->2)-alpha-D-Man-(1->3)-[alpha-D-Man-(1->3)-[alpha-D-Man-(1->2)-alpha-D-Man-(1->6)]-alpha-D-Man-(1->6)]-beta-D-Man-(1->4)-beta-D-GlcNAc-(1->4)-D-GlcNAc
  (GlcNAc)2 (Man)8c = alpha-D-Man-(1->2)-alpha-D-Man-(1->2)-alpha-D-Man-(1->3)-[alpha-D-Man-(1->6)-[alpha-D-Man-(1->2)-alpha-D-Man-(1->3)]-alpha-D-Man-(1->6)]-beta-D-Man-(1->4)-beta-D-GlcNAc-(1->4)-D-GlcNAc
  (GlcNAc)2 (Man)9 = N-{alpha-Man-(1->3)-[alpha-Man-(1->2)-alpha-Man-(1->6)]-alpha-Man-(1->6)-[alpha-Man-(1->6)-[alpha-Man-(1->2)-alpha-Man-(1->2)]-alpha-Man-(1->3)]-beta-Man-(1->4)-beta-GlcnAc-(1->4)-beta-GlcNAc}-L-Asn residue
  glucosidase II = complex of PRKCSH, GANAB
References, PMID: 10929008
Followed by: step 4
Leads on, in another pathway, to: Correctly folded glycoproteins translocate to the Golgi (in Transport to the Golgi and subsequent modification)

Step 4. Incorrectly folded glycoproteins translocate to the ERQC
Inputs: (un)folded protein:(GlcNAc)2 (Man)9 [endoplasmic reticulum lumen]
Outputs: (un)folded protein:(GlcNAc)2 (Man)9 [endoplasmic reticulum quality control compartment]
Proteins with folding defects get transported to the Endoplasmic Reticulum Quality Control Compartment (Molinari, 2007).
Where:
  (un)folded protein:(GlcNAc)2 (Man)9 = complex of unfolded protein, (GlcNAc)2 (Man)9
References, PMID: 17510649
Leads on, in another pathway, to: Trimming of the terminal mannose on the B branch (in ER Quality Control Compartment (ERQC))

Genes (sub-pathways included) (26): AMFR, CALR, CANX, DERL2, EDEM1, EDEM2, EDEM3, GANAB, MAN1B1, MARCHF6, OS9, PDIA3, PRKCSH, RNF103, RNF139, RNF185, RNF5, RPS27A, SEL1L, SYVN1, TRIM13, UBA52, UBB, UBC, UGGT1, UGGT2